Chil3 (MGI:MGI:1330860)
Organism: Mus musculus
Type: Gene Ontology causal activity model

Annotated activities:
- Chil3 has beta-N-acetylhexosaminidase activity [direct assay: PMID 11733538]
- Chil3 has carbohydrate binding [author statement supported by traceable reference: PMID 11733538]
- Chil3 acts causally upstream of or within inflammatory response [author statement supported by traceable reference: PMID 11733538]
- Chil3 has not chitinase activity [direct assay: PMID 11733538]
Other statements:
- Chil3 (located in cytoplasm) [direct assay: PMID 15148607]
- Chil3 (located in cytoplasmic vesicle) [direct assay: PMID 11733538]